Mercury Compounds
Rattus norvegicus, Comparative Toxicogenomics Database, MeSH D017669

Mercury Compounds results in increased expression of protein:
- Clu, Naglu (PMID 22715704)

Mercury Compounds results in decreased expression of protein:
- B2m (PMID 22715704)

Interactions in context:
- Mercury Compounds inhibits the reaction [SLC14A1 protein results in increased transport of Urea] (PMID 8982255)
